Go in for the kill
Go in for the kill. Liang Wu, et al. Virulence. 2014 Oct 1;5(7):710-721. PMC4189877, F2

Figure 2. Plant defense responses associated with ETI. Reactive oxygen species (ROS) production plays important roles in plant defense response during ETI (left). Plasma membrane-localized NADPH oxidases contribute to the production of ROS in plant apoplast, which triggers programmed cell death (PCD). In plants, these NADPH oxidase are called respiratory burst oxidase homologs (RBOHs). Catalase is an anti-oxidative enzyme that prevents accumulation of peroxisomal ROS. CAT2 (Catalase 2) and NCA1 (no catalase activity 1), which are required for catalase activities in plants, should in theory prevent PCD. However, both CAT2 and NCA1 contribute to autophagy-dependent PCD. In addition to the primary pro-death function of autophagy, autophagy downregulates ROS signaling in older plants or under long day condition. Autophagy limits PCD by a negative feedback pathway. Integrated model depicts selected transcriptional regulators associated with diverse R proteins to control the expression of defense genes (right). Association of R protein RRS1-R (WRKY52) with its cognate effector causes activation of defense genes, perhaps through derepression of transcriptional activity of WRKY domain or activation of other regulators. Upon avr pathogen infection, diverse activated R proteins MLA10, Pb1, SNC1, RPS4, and N are able to activate HvMYB6, OsWRKY45, TPR1, AtSPL6, and NbSPL6, respectively through protein-protein interactions, thus resulting in induction of defense genes. After perception of specific effector, MLA10 associates with HvWRKY1/2 repressors and thereby de-repress immune response. In addition, activated MLA10 enables to release HvMYB6 from HvWRKY1 repressor, which antagonistically associates with DNA binding domain of HvMYB6. The corepressor TRP1 represses transcription of two negative regulators of plant defense (DND1 and DND2), leading to induction of defense responses. Transcription of two tomato SIWRKY72 genes (SIWRKY72a and SIWRKY72b) are upregulated in defense response triggered by Mi-1 and these genes are required in Mi-1-mediated resistance. Both MED14 and MED16 are involved in induction of a large number of defense genes and resistance to RPT2. Blue lines indicate that diverse R proteins activate (arrows) or repress (truncated lines) activities of corresponding transcriptional regulators after perception of avr effectors. Dark red lines indicate that representative transcriptional (co)factors positively (arrows) or negatively (truncated lines) regulate transcription of downstream defense genes. Simple model for ELP2, SDG8 and MORC1 (CRT1)-mediated epigenetic control of transcriptome reprogramming in ETI is shown below. The histone acetyltransferase (HAT) activity of ELP2 for histone acetylation positively regulates defense genes including NPR1, PR1, PR2, PR5, EDS1, and PAD4. In addition, as a DNA demethylase, it reduces DNA methylation levels in NPR1 promoter and PAD4 coding regions after infection of Pst DC3000 avrRpt2, resulting in induction of NPR1 and PAD4. The histone lysine methytransferase SDG8, which trimethylated histone 3 lysine 36 (H3K36), is required for induction of LAZ5 (RPS4-like) and RPM1 R genes. Loss of SDG8 increases monomethylated H3K36 levels that probably is a general mark for transcription represson of a subset of R genes including RPM1. MORC1 (CRT1) causes heterochromatin condensation and is required for RPM1-mediated defense signaling. Avr Effectors, avirulence proteins; R, resistance proteins; PM, plasma membrane; RBOH, respiratory burst oxidase homolog; CAT2, catalase 2; NCA1, no catalase activity 1; ROS, reactive oxygen species; PCD, programmed cell death; RPM1, a CC-NB-LRR protein conferring resistance to Pseudomonas syringae pv Maculicola 1 (RPM1); RRS1-R, recessive resistance to Ralstonia solanacearum 1; MLA10, mildew A10 R protein; Pb1, Panicle blast 1; Mi-1, tomato cultivar Motelle; SNC1, a TIR-NB-LRR protein identified from suppressor of npr-1, constitutive 1 (SNC1); RPS4, resistance to P. syringae 4; N, Nicotiana TIR-NB-LRR receptor N; RPT2, resistance to P. syringae pv tomato 2; HvWRKY1/2, OsWRKY45 and SlWRKY72a/b, WRKY DNA-binding domain transcription factors in Hordeum vulgare (Hv), Oryza sativa (Os) and tomato Solanum lycopersicum (Sl); HvMYB6, R2R3 type MYB6-like transcription factor; MED14/16, mediator 14/16; NbSPL6 and AtSPL6, Squamosa promoter binding protein-like 6 (SPL6) transcription factors in Nicotiana benthamiana (Nb) and Arabidopsis thaliana (At); TPR1 (MOS10), Topless-related 1 (modifier of snc1, 10); DND1/2, Defense no Death1/2; ELP2, Elongator subunit 2; SDG8, SET (Su[var]3–9, E[z] and Trithorax conserved) DOMAIN GROUP 8; MORC1 (CRT1), Microrchidia 1 [MORC1] ATPase (compromised recognition of TCV-1 [CRT1]); Me, methylation; Ac, acetylation.

Automatic matches of the figure's words to Homo sapiens gene names (unchecked): ADCY4, SLC7A2, ADCY9, ADCY3, ELP2, DND1, RPS4X, TTC1, ADCY10, ADCY6, ADCY7, ADCY2, ADCY5, ADCY1, MED16, ADCY8, PBRM1, MORC1, MED14
